Desmosterol
Homo sapiens, Comparative Toxicogenomics Database, MeSH D003897

Desmosterol results in increased activity of protein:
- CLEC4E (PMID 26296894)

Desmosterol results in increased stability of protein:
- MARCHF6 (PMID 30545937)

Interactions in context:
- CYP27A1 protein results in increased metabolism of Desmosterol (PMID 14622972)
- DHCR24 protein results in increased metabolism of Desmosterol (PMID 23042211)
- [DHCR24 protein results in increased metabolism of Desmosterol] which results in increased abundance of Cholesterol (PMID 23042211)

Effects on cell and tissue processes:
- [Aripiprazole results in decreased cholesterol biosynthetic process] which results in decreased abundance of Desmosterol, in A549 Cells (PMID 29698737)
- [cariprazine results in decreased cholesterol biosynthetic process] which results in decreased abundance of Desmosterol, in A549 Cells (PMID 29698737)
- [trans-1,4-Bis(2-chlorobenzaminomethyl)cyclohexane Dihydrochloride results in decreased cholesterol biosynthetic process] which results in decreased abundance of Desmosterol, in A549 Cells (PMID 29698737)
